SELENOS (Homo sapiens): relations recorded in Comparative Toxicogenomics Database

SELENOS is affected by 2-palmitoylglycerol [PMID 37199045]; Delta(9)-tetrahydrocannabinol [PMID 29691375]; FR900359 [PMID 37730182]; N-methyl-4-phenylpyridinium [PMID 25234470]; bisphenol A [PMID 29275510, 30248606, 30903817, 31601247, 32145629, 34947998 and 1 more]; cisplatin [PMID 19561079, 27594783]; copper(II) sulfate [PMID 19549813]; coumarin [PMID 35688186]; cyclosporin A [PMID 20106945, 21632981, 25270620, 27989131]; dicrotophos [PMID 28302478]; diuron [PMID 35967413]; fenpyroximate [PMID 33512557]; menadione [PMID 20044591]; methylmercury chloride [PMID 29581082]; ozone [PMID 27206323]; paracetamol [PMID 29067470]; picoxystrobin [PMID 33512557]; pinostrobin [PMID 37777166]; quercetin [PMID 22996356]; rotenone [PMID 33512557]; sodium arsenite [PMID 28595984, 34032870]; sunitinib [PMID 31533062]; thapsigargin [PMID 29453283]; trichostatin A [PMID 28542535]; tunicamycin [PMID 16227999, 29453283].
SELENOS is affected by valproic acid [PMID 29154799].